Pathway figure: Carcinogenic mechanism of TFF3
Paper: Pathological and therapeutic roles of bioactive peptide trefoil factor 3 in diverse diseases: recent progress and perspective. Yiqi Yang, et al. Cell Death Dis. 2022 Jan;13(1):62. PMC8763889, F2
Text mining of the figure suggests these Homo sapiens genes: PRINS, LINGO2, TFF3, BAX, BCL2, TERT, BAD, EGFR, STAT3, CXCR2, ARAF, GSK3B, MTOR, CXCR4, CDH2, CDH1, MT-CO1, PGR, RHO

Caption: TFF3 affects apoptosis (A) and cell cycle progression (B) by activating MAPK, NF-κB, PI3K, STAT3, and HIF-1α signaling pathways. TFF3 does not bind to EGFR, but it can induce its phosphorylation. Treatment with the specific EGFR inhibitors tyrphostin A25 and AG1478 can significantly inhibit TFF3-induced cell survival and proliferation. C The promoter region of TFF3 contains the binding sites of HIF-1α and STAT3, which enables TFF3 to achieve self-induction. On the one hand, TFF3 enhanced the induction of VEGF by HIF-1α; on the other hand, it induced IL-8 expression via STAT3 to promote angiogenesis. D TFF3 regulates the expression of proteins related to cell migration by activating the MAPK, NF-κB, PI3K, STAT3, mTOR, and HIF-1α signaling pathways. CXCR, TX2A-R, and PG-R are involved in this biological effect of TFF3. Although TFF3 does not directly bind to TXA2-R and PG-R, it may activate them by increasing the expression of COX or COX derivatives such as prostaglandin E(2) and prostaglandin I(2). The combination of TFF3 and CXCR4/7 can induce cell migration; however, the signaling pathway underlying this effect remains to be verified. Established functions are denoted by solid arrows, whereas unidentified pathways are indicated by question marks. PRINS: psoriasis susceptibility-related RNA gene induced by stress; PMAIP1: phorbol-12-myristate-13-acetate-induced protein 1; TERT, telomerase reverse transcriptase; LINGO2, leucine-rich repeat receptor and nogo interacting protein 2; PI3K, phosphoinositide 3-kinase; NF-κB, nuclear factor κB; EGFR, epidermal growth factor receptor; ERK, extracellular signal-regulated kinase; STAT:, signal transducer and activator of transcription; GSK-3β, glycogen synthase kinase 3 beta; HIF, hypoxia-inducible factor; CDC, cell division cycle; CKDI, cyclin-dependent kinase inhibitor; VEGF, vascular endothelial growth factor; IL, Interleukins; CXCR, C-X-C chemokine receptor; HUVEC, human umbilical vein endothelial cells, mTOR, mammalian target of rapamycin; COX, cyclooxygenase; TXA2-R, thromboxane A2 receptor; PG-R: prostaglandin receptor; MMP, matrix metalloproteinase; ZEB2, zinc finger E-box-binding homeobox 2; CA9, carbonic anhydrase IX; ZO-1, zonula occludens-1; CK-8, cytokeratin-8; PLC, phospholipase C; PKC, protein kinase C.
